Organism: Homo sapiens
Location: Nucleus; Cytoplasm
General function: Involved in calcium ion binding
Domains: S_100 (PF01023)

Associated metabolites:
Calcium; Cromoglicic acid (PMID 17179482)

Gene Ontology:
Function: calcium ion binding; ion binding; binding; metal ion binding; cation binding

References:
PMID 15489334, PMID 1633809, PMID 1540168, PMID 15632002, PMID 12507480

Protein: Protein S100-P (gene S100P, UniProt P25815, HMDBP07978, locus 4p16); also called Protein S100-E, S100 calcium-binding protein P